ncapd2 (ZFIN:ZDB-GENE-050506-59)
Organism: Danio rerio
Type: Gene Ontology causal activity model

Annotated activities:
- ncapd2 acts causally upstream of or within mitotic sister chromatid segregation [genetic interaction: PMID 19586528]